MNXR114364: NADPH:demethylphylloquinone oxidoreductase

Reaction: demethylphylloquinol (MNXM11334) + NADP(+) (MNXM5) = H(+) (MNXM1) + demethylphylloquinone (MNXM35431) + NADPH (MNXM738702)
Mass and charge balanced.
EC numbers: 1.6.5.12 (demethylphylloquinone reductase); 1.6.5.2 (NAD(P)H dehydrogenase (quinone))

The same reaction in each source database:
- KEGG R11061 (NADPH:demethylphylloquinone oxidoreductase): 2-Phytyl-1,4-naphthoquinone + NADPH + H+ <=> Demethylphylloquinol + NADP+
- MetaCyc RXN-17007: demethylphylloquinone + NADPH + H+ => demethylphylloquinol + NADP+
- Rhea 47744: demethylphylloquinone + NADPH + H(+) = demethylphylloquinol + NADP(+)
- ModelSEED rxn36826 (quinone reductase; DT-diaphorase; NAD(P)H dehydrogenase; NAD(P)H dehydrogenase (quinone); NAD(P)H menadione reductase; NAD(P)H-quinone dehydrogenase; NAD(P)H-quinone oxidoreductase; NAD(P)H2 dehydrogenase (quinone); NAD(P)H: (quinone-acceptor)oxidoreductase; NAD(P)H: menadione oxidoreductase; NAD(P)H:(quinone-acceptor) oxidoreductase; NAD(P)H:quinone oxidoreductase; NADH-menadione reductase; NQO1; NQOR-RXN.c.metaexp.CPD-12830_CPD-6947_NADP_NADPH; QR1; dehydrogenase, reduced nicotinamide adenine dinucleotide (phosphate, quinone); diaphorase; flavoprotein NAD(P)H-quinone reductase; menadione oxidoreductase; menadione reductase; naphthoquinone reductase; p-benzoquinone reductase; phylloquinone reductase; reduced NAD(P)H dehydrogenase; reduced nicotinamide-adenine dinucleotide (phosphate) dehydrogenase; viologen accepting pyridine nucleotide oxidoreductase; vitamin K reductase; vitamin-K reductase): NADPH + H+ + Demethylphylloquinone = NADP + 3-phytyl-1,4-naphtoquinol
- ModelSEED rxn36904 (quinone reductase; DT-diaphorase; NAD(P)H dehydrogenase; NAD(P)H dehydrogenase (quinone); NAD(P)H menadione reductase; NAD(P)H-quinone dehydrogenase; NAD(P)H-quinone oxidoreductase; NAD(P)H2 dehydrogenase (quinone); NAD(P)H: (quinone-acceptor)oxidoreductase; NAD(P)H: menadione oxidoreductase; NAD(P)H:(quinone-acceptor) oxidoreductase; NAD(P)H:quinone oxidoreductase; NADH-menadione reductase; NQO1; NQOR-RXN.d.metaexp.CPD-12830_CPD-6947_NADP_NADPH; QR1; dehydrogenase, reduced nicotinamide adenine dinucleotide (phosphate, quinone); diaphorase; flavoprotein NAD(P)H-quinone reductase; menadione oxidoreductase; menadione reductase; naphthoquinone reductase; p-benzoquinone reductase; phylloquinone reductase; reduced NAD(P)H dehydrogenase; reduced nicotinamide-adenine dinucleotide (phosphate) dehydrogenase; viologen accepting pyridine nucleotide oxidoreductase; vitamin K reductase; vitamin-K reductase): NADPH + H+ + Demethylphylloquinone = NADP + 3-phytyl-1,4-naphtoquinol
